Pathway figure: Proposed models that potentially link collagen VI myopathy and circadian genes
Paper: Deep RNA profiling identified CLOCK and molecular clock genes as pathophysiological signatures in collagen VI myopathy. Chiara Scotton, et al. J Cell Sci. 2016 Apr 15;129(8):1671-1684. PMC4852766, F6
Text mining of the figure suggests these Homo sapiens genes: FOXO3, MTOR, AKT1, ATG14, HIF1A, CLOCK
Text mining of the figure suggests these Mus musculus genes: Foxo3, Mtor, Akt1, Atg14, Hif1a, Clock

Caption: Proposed models that potentially link collagen VI myopathy and circadian genes. Model A suggests that circadian rhythm deregulation is a downstream effect of ColVI deficiency and contributes to muscle damage pathogenesis. The inappropriate persistence of AKT1 activation could follow reduced ColVI expression, leading not only to the downregulation of autophagy (also related to mTOR overexpression) but also to the activation of HIF1A transcription factor and the downregulation of the GSK3-β kinase. HIF1A physically interacts with several central components of the circadian rhythm pathway: BMAL1 protein (), PER1 (), PER2 () and ROR-α. HIF1A activation has been shown to increase levels of PER1 and CLOCK proteins (). Increased levels of PER1, a negative regulator of circadian rhythm, might lead to decreased transcriptional activity of the BMAL1–CLOCK heterodimer, thereby slowing down circadian oscillations. GSK3-β also plays a role in the post-translational regulation of molecular clock components, targeting BMAL1 for degradation at the end of the circadian cycle and stabilizing Rev-ErbA, a negative regulator of BMAL1 transcription (). Model B suggests that circadian rhythm deregulation in collagen VI myopathies is an independent event acting as a secondary modifier of disease severity. The collagen VI α6 chain is downregulated in the mouse circadian model, suggesting that circadian genes can influence the primary ColVI defect, as supported by the direct control circadian genes have on MyoD1 (muscle development) and ATG14 (autophagy circuit) proteins. Downregulation of CLOCK induces ATG14 persistence and autophagy activation, whereas MyoD1 overexpression alters regeneration and induces muscle damage.
